Pathway figure: Suggested model
Paper: ROS mediates interferon gamma induced phosphorylation of Src, through the Raf/ERK pathway, in MCF-7 human breast cancer cell line. Kazem Zibara, et al. J Cell Commun Signal. 2017 Mar;11(1):57-67. PMC5362574, F8
Candidate Homo sapiens genes, from OCR of the figure and alias matching: IFNG, NOX1, SRC, STAT1, TF
